Organism: Homo sapiens
Source: DisGeNet, disease

Members (6):
DTX1, GDNF, HES1, HEY1, IDH1, IDH2

Category: Oligodendroblastoma